Scgb2b24, secretoglobin, family 2B, member 24 (Mus musculus)

Lipid-related gene in the LIPID MAPS Proteome Database (LMP004917). Gene ID 233090. UniProt Q7M747.

Synonyms: Abpbg24; Abpz; C2b; Scgb2b3
Map Location: 7 B1 7
GO component: extracellular space (IEA)
Domains: Allergen_Fel_d_1_chain2; Secretoglobin